A pathway curated in 26 organisms.

Sub-pathway: acetate from ethanol
Members:
- Cytochrome c550, 1 protein
Step 1 of 2:
- Quinoprotein ethanol dehydrogenase (EC 1.1.2.8), 2 proteins: a primary alcohol + 2 Fe(III)-[cytochrome c] = an aldehyde + 2 Fe(II)-[cytochrome c] + 2 H(+); ethanol + 2 Fe(III)-[cytochrome c] = acetaldehyde + 2 Fe(II)-[cytochrome c] + 2 H(+); butan-1-ol + 2 Fe(III)-[cytochrome c] = butanal + 2 Fe(II)-[cytochrome c] + 2 H(+); propan-2-ol + 2 Fe(III)-[cytochrome c] = acetone + 2 Fe(II)-[cytochrome c] + 2 H(+); 1-propanol + 2 Fe(III)-[cytochrome c] = propanal + 2 Fe(II)-[cytochrome c] + 2 H(+)
Step 2 of 2:
- Aldehyde dehydrogenase (EC 1.2.1.3), 8 proteins: an aldehyde + NAD(+) + H2O = a carboxylate + NADH + 2 H(+)
- Aldehyde dehydrogenase, mitochondrial (EC 1.2.1.19, 1.2.1.24, 1.2.1.3, 1.2.1.36, 1.2.1.46, 1.7.1.-), 8 proteins: an aldehyde + NAD(+) + H2O = a carboxylate + NADH + 2 H(+); acetaldehyde + NAD(+) + H2O = acetate + NADH + 2 H(+); 3,4-dihydroxyphenylacetaldehyde + NAD(+) + H2O = 3,4-dihydroxyphenylacetate + NADH + 2 H(+); 4-aminobutanal + NAD(+) + H2O = 4-aminobutanoate + NADH + 2 H(+); formaldehyde + NAD(+) + H2O = formate + NADH + 2 H(+); acrolein + NAD(+) + H2O = acrylate + NADH + 2 H(+); (E)-4-hydroxynon-2-enal + NAD(+) + H2O = (E)-4-hydroxynon-2-enoate + NADH + 2 H(+); all-trans-retinal + NAD(+) + H2O = all-trans-retinoate + NADH + 2 H(+); succinate semialdehyde + NAD(+) + H2O = succinate + NADH + 2 H(+); propanal + NAD(+) + H2O = propanoate + NADH + 2 H(+); malonaldehyde + NAD(+) + H2O = 3-oxopropanoate + NADH + 2 H(+); (2E)-but-2-enal + NAD(+) + H2O = (2E)-2-butenoate + NADH + 2 H(+); nitroglycerin + NADH = 1,2-dinitroglycerol + nitrite + NAD(+); nitroglycerin + NADH = 1,3-dinitroglycerol + nitrite + NAD(+)
- Aldehyde dehydrogenase family 1 member B1, mitochondrial (EC 1.2.1.28, 1.2.1.3, 1.2.1.36, 1.7.1.-), 5 proteins: an aldehyde + NAD(+) + H2O = a carboxylate + NADH + 2 H(+); acetaldehyde + NAD(+) + H2O = acetate + NADH + 2 H(+); propanal + NAD(+) + H2O = propanoate + NADH + 2 H(+); hexanal + NAD(+) + H2O = hexanoate + NADH + 2 H(+); nonanal + NAD(+) + H2O = nonanoate + NADH + 2 H(+); benzaldehyde + NAD(+) + H2O = benzoate + NADH + 2 H(+); (E)-4-hydroxynon-2-enal + NAD(+) + H2O = (E)-4-hydroxynon-2-enoate + NADH + 2 H(+); malonaldehyde + NAD(+) + H2O = 3-oxopropanoate + NADH + 2 H(+); all-trans-retinal + NAD(+) + H2O = all-trans-retinoate + NADH + 2 H(+); nitroglycerin + NADH = 1,2-dinitroglycerol + nitrite + NAD(+); nitroglycerin + NADH = 1,3-dinitroglycerol + nitrite + NAD(+)
- Aldehyde dehydrogenase, cytosolic 1 (EC 1.2.1.3), 4 proteins: an aldehyde + NAD(+) + H2O = a carboxylate + NADH + 2 H(+)
- Aldehyde dehydrogenase family 3 member B1 (EC 1.2.1.28, 1.2.1.5, 1.2.1.7, 1.2.1.48), 4 proteins: an aldehyde + NAD(+) + H2O = a carboxylate + NADH + 2 H(+); a long-chain fatty aldehyde + NAD(+) + H2O = a long-chain fatty acid + NADH + 2 H(+); a medium-chain fatty aldehyde + NAD(+) + H2O = a medium-chain fatty acid + NADH + 2 H(+); octanal + NAD(+) + H2O = octanoate + NADH + 2 H(+); nonanal + NAD(+) + H2O = nonanoate + NADH + 2 H(+); hexadecanoate + NADH + 2 H(+) = hexadecanal + NAD(+) + H2O; (2E)-octenal + NAD(+) + H2O = (2E)-octenoate + NADH + 2 H(+); (E)-non-2-enal + NAD(+) + H2O = (E)-non-2-enoate + NADH + 2 H(+); (E)-4-hydroxynon-2-enal + NAD(+) + H2O = (E)-4-hydroxynon-2-enoate + NADH + 2 H(+); (2E)-hexadecenal + NAD(+) + H2O = (E)-hexadec-2-enoate + NADH + 2 H(+); benzaldehyde + NAD(+) + H2O = benzoate + NADH + 2 H(+); an aldehyde + NADP(+) + H2O = a carboxylate + NADPH + 2 H(+); a medium-chain fatty aldehyde + NADP(+) + H2O = a medium-chain fatty acid + NADPH + 2 H(+); hexanal + NADP(+) + H2O = hexanoate + NADPH + 2 H(+); octanal + NADP(+) + H2O = octanoate + NADPH + 2 H(+); nonanal + NADP(+) + H2O = nonanoate + NADPH + 2 H(+); (2E)-octenal + NADP(+) + H2O = (2E)-octenoate + NADPH + 2 H(+); (E)-non-2-enal + NADP(+) + H2O = (E)-non-2-enoate + NADPH + 2 H(+); (E)-4-hydroxynon-2-enal + NADP(+) + H2O = (E)-4-hydroxynon-2-enoate + NADPH + 2 H(+); benzaldehyde + NADP(+) + H2O = benzoate + NADPH + 2 H(+)
- Aldehyde dehydrogenase family 3 member B2 (EC 1.2.1.3, 1.2.1.48), 2 proteins: an aldehyde + NAD(+) + H2O = a carboxylate + NADH + 2 H(+); a long-chain fatty aldehyde + NAD(+) + H2O = a long-chain fatty acid + NADH + 2 H(+); a medium-chain fatty aldehyde + NAD(+) + H2O = a medium-chain fatty acid + NADH + 2 H(+); hexadecanoate + NADH + 2 H(+) = hexadecanal + NAD(+) + H2O; octanal + NAD(+) + H2O = octanoate + NADH + 2 H(+)
- Acetaldehyde dehydrogenase (EC 1.2.1.-), 1 protein: acetaldehyde + NAD(+) + H2O = acetate + NADH + 2 H(+)
- Aldehyde dehydrogenase, cytosolic 2 (EC 1.2.1.3), 1 protein: an aldehyde + NAD(+) + H2O = a carboxylate + NADH + 2 H(+)
- Aldehyde dehydrogenase, thermostable (EC 1.2.1.5), 1 protein: an aldehyde + NADP(+) + H2O = a carboxylate + NADPH + 2 H(+); an aldehyde + NAD(+) + H2O = a carboxylate + NADH + 2 H(+)
- Aldehyde dehydrogenase 5, mitochondrial (EC 1.2.1.5), 1 protein: an aldehyde + NADP(+) + H2O = a carboxylate + NADPH + 2 H(+); an aldehyde + NAD(+) + H2O = a carboxylate + NADH + 2 H(+)
- Aldehyde dehydrogenase 5, mitochondrial (EC 1.2.1.4), 1 protein: an aldehyde + NADP(+) + H2O = a carboxylate + NADPH + 2 H(+); acetaldehyde + NADP(+) + H2O = acetate + NADPH + 2 H(+); propanal + NADP(+) + H2O = propanoate + NADPH + 2 H(+)
- Magnesium-activated aldehyde dehydrogenase, cytosolic (EC 1.2.1.4), 1 protein: an aldehyde + NADP(+) + H2O = a carboxylate + NADPH + 2 H(+); acetaldehyde + NADP(+) + H2O = acetate + NADPH + 2 H(+); propanal + NADP(+) + H2O = propanoate + NADPH + 2 H(+)
- Aldehyde dehydrogenase 9 (EC 1.2.1.3), 1 protein: an aldehyde + NAD(+) + H2O = a carboxylate + NADH + 2 H(+)
- Aldehyde dehydrogenase 1, mitochondrial (EC 1.2.1.3), 1 protein: an aldehyde + NAD(+) + H2O = a carboxylate + NADH + 2 H(+)
- Aldehyde dehydrogenase 2, mitochondrial (EC 1.2.1.3), 1 protein: an aldehyde + NAD(+) + H2O = a carboxylate + NADH + 2 H(+)
- Acetaldehyde dehydrogenase 2 (EC 1.2.1.3), 1 protein: an aldehyde + NAD(+) + H2O = a carboxylate + NADH + 2 H(+)

Pathway: ethanol degradation (alcohol metabolism).
